Organism: Homo sapiens

Regulation collected from pathway and interaction resources:
E2F4 (Transcription factor E2F4) regulates transcription of [this gene product] [HTRIdb; PMID 17531812]
FOXP3 (Forkhead box protein P3) regulates transcription of [this gene product] [HTRIdb; PMID 20554955]
Binding partners, no direction known: BRME1 [HPRD, InnateDB; PMID 16189514]; CCDC85B [HPRD, SPIKE; PMID 16189514]; COPS2 [HINT, HPRD; PMID 25043011, 27029275, 31444342, 32034103, 33961781, 38332366, 11285227, 11337588, 14647295, 9707402]; COPS3 [HINT, HPRD, InnateDB; PMID 20399188, 25043011, 27029275, 32034103, 33961781, 11285227, 11337588, 14647295, 9707402, 9535219]; [this gene product] [HINT, HPRD; PMID 12615944, 32034103]; COPS5 [HINT, HPRD; PMID 19615732, 20399188, 23086934, 25043011, 27029275, 31444342, 32034103, 33961781, 38332366, 11285227, 11337588, 14647295, 9707402]; COPS6 [HINT, HPRD, HuRI, IntAct; PMID 19141280, 19615732, 23086934, 25043011, 27029275, 31444342, 32034103, 33961781, 38332366, 11285227, 11337588, 14647295, 9707402, 32296183]; COPS7A [HINT, HPRD; PMID 19141280, 23086934, 25043011, 26496610, 27029275, 11285227, 11337588, 14647295, 9707402]; COPS8 [HINT, HPRD; PMID 23086934, 25043011, 31444342, 33961781, 11285227, 11337588, 14647295, 9707402]; CUL1 [HINT, InnateDB; PMID 19141280, 21145461, 16036220]; GPS1 [HINT, Lit-BM-17; PMID 11114242, 20399188, 25043011, 27029275, 32034103, 33961781, 19295130, 22414063]; MBIP [HPRD, SPIKE; PMID 16189514]; RCBTB2 [HPRD, SPIKE; PMID 16189514]; STK11 [HINT, IntAct; PMID 25852190, 32707033, 34591612]; USHBP1 [HINT, HPRD, IntAct, SPIKE; PMID 26871637, 16189514, 25416956, 16713569]

Intercellular roles and location: intracellular

Target: COPS4
Identifier: Q9BT78
Protein name: COP9 signalosome complex subunit 4